Reaction catalysed:
- (R)-2-(carboxymethyl)-5-oxo-2,5-dihydro-2-furoate + H(+) = (4,5-dihydro-5-oxofuran-2-yl)-acetate + CO2
Rhea reactions: (R)-2-(carboxymethyl)-5-oxo-2,5-dihydro-2-furoate + H(+) = (4,5-dihydro-5-oxofuran-2-yl)-acetate + CO2 (RHEA:23348)
Pathways recorded on its proteins:
- Aromatic compound metabolism; beta-ketoadipate pathway; 5-oxo-4,5-dihydro-2-furylacetate from 3-carboxy-cis,cis-muconate (3)
- Aromatic compound metabolism; beta-ketoadipate pathway; 3-oxoadipate from 5-oxo-4,5-dihydro-2-furylacetate (1)

Swiss-Prot proteins (3 in 3 organisms):
- Acinetobacter baylyi (strain ATCC 33305 / BD413 / ADP1): pcaC (P20370)
- Pseudomonas putida (Arthrobacter siderocapsulatus): P00881
- Rhodococcus jostii (strain RHA1): pcaL (C0HMM1)

This is EC 4.1.1.44, 4-carboxymuconolactone decarboxylase.
Other names: 4-carboxymuconolactone carboxy-lyase
Class: Lyases (EC 4.-.-.-) > Carbon-carbon lyases (EC 4.1.-.-) > Carboxy-lyases (EC 4.1.1.-)
